Drug group: Calcium channel L type blocker
KEGG drug group DG01496

[Class]
Cardiovascular agent
DG01575  Calcium channel blocker

[Members]
Amlodipine
D07450  Amlodipine (USP/INN)
D00615  Amlodipine besylate (USP); Amlodipine besilate (JP19)  <JP/US>
D02914  Amlodipine maleate (USAN)
D11881  Amlodipine benzoate  <US>
D00319  Felodipine (JP19/USP/INN)  <JP/US>
D00349  Isradipine (USP/INN)  <US>
Nicardipine
D08270  Nicardipine (INN)
D00617  Nicardipine hydrochloride (JP19/USAN)  <JP/US>
D00437  Nifedipine (JP19/USP/INN)  <JP/US>
D00438  Nimodipine (USP/INN)  <US>
D00618  Nisoldipine (JAN/USAN/INN)  <US>
D00629  Nitrendipine (JP19/USAN/INN)  <JP>
D04657  Lacidipine (USAN/INN)
D01908  Nilvadipine (JP19/USAN/INN)  <JP>
Manidipine
D08155  Manidipine (INN)
D01553  Manidipine hydrochloride (JP19)  <JP>
Barnidipine
D07494  Barnidipine (INN)
D01104  Barnidipine hydrochloride (JAN)  <JP>
D01173  Cilnidipine (JP19/INN)  <JP>
Benidipine
D07509  Benidipine (INN)
D02045  Benidipine hydrochloride (JP19)  <JP>
D08892  Clevidipine (USAN/INN)  <US>
Verapamil
D02356  Verapamil (USAN/INN)
D00619  Verapamil hydrochloride (JP19/USP)  <JP/US>
Gallopamil
D08009  Gallopamil (INN)
D01969  Gallopamil hydrochloride (JAN)
D10932  Etripamil (USAN/INN)  <US>
Diltiazem
D07845  Diltiazem (INN)
D00616  Diltiazem hydrochloride (JP19/USP)  <JP/US>
D03830  Diltiazem malate (USAN)
Fendiline
D07185  Fendiline (INN)
D07943  Fendiline hydrochloride
Bepridil
D07520  Bepridil (INN)
D00631  Bepridil hydrochloride (USAN); Bepridil hydrochloride hydrate (JAN)  <JP>
Perhexiline
D08340  Perhexiline (INN)
D05442  Perhexiline maleate (USAN)
Dronedarone
D02537  Dronedarone (INN)
D03914  Dronedarone hydrochloride (USP)  <US>
D00537  Topiramate (JAN/USP/INN)  <JP/US>
Efonidipine
D07886  Efonidipine (INN)
D01604  Efonidipine hydrochloride ethanolate (JAN)  <JP>
D01145  Azelnidipine (JP19/INN)  <JP>
D01562  Aranidipine (JAN/INN)
D03655  Darodipine (USAN/INN)
D09789  Kirenidipine hydrochloride (JAN)
